Regulated entity: RAC1
Type: protein
Organism: Homo sapiens
Identifier: P63000
Protein name: Ras-related C3 botulinum toxin substrate 1

Curated causal relations that act on it:
AMPK (complex: PRKAB2, PRKAG1, PRKAA2, PRKAA1, PRKAG3, PRKAG2, PRKAB1) up-regulates the activity of RAC1 (indirect).
  Evidence (PMID 29572236; Homo sapiens, pancreatic cancer cell): The discovery that AMPK activation is a general requirement for macropinosome formation in cancer cells dramatically extends our understanding of the regulation of this process. By increasing RAC1-GTP levels, AMPK activation stimulates macropinosome formation (Fig. 2I–K; Supplementary Fig. S5).

ARHGEF7 (Rho guanine nucleotide exchange factor 7) up-regulates RAC1 (indirect).
  Evidence (PMID 17562871; Homo sapiens): We propose that the association of plcgamma1 with complexes containing git1 and beta-pix is essential for its role in integrin-mediated cell spreading and motility. As a component of this complex, plcgamma1 is also involved in the activation of cdc42 and rac1.

CDH4 (Cadherin-4) up-regulates the activity of RAC1.
  Evidence (PMID 18701479; Mus musculus): Together, these data suggest that R-cadherin expression inhibits myogenesis and induces myoblast transformation through Rac1 activation. Therefore, the properties of R-cadherin make it an attractive target for therapeutic intervention in RMS.

DAAM1 (Disheveled-associated activator of morphogenesis 1) up-regulates the activity of RAC1 (indirect).
  Evidence (PMID 23151663; Homo sapiens): In pcp, dvl binds to proteins such as pkc, atypical pkc (apkc), dvl?associated Activator of morphogenesis 1 (daam1), dvl-associating protein with a high frequency of leu residues (daple) and partitioning defective 6 (par6), which are important for the regulation of small gtpases such as rho and rac and, consequently, the cytoskeleton and cell polarity58.

DVL1 (Segment polarity protein dishevelled homolog DVL-1) up-regulates the activity of RAC1 (indirect).
  Evidence (PMID 23151663; Homo sapiens): In pcp , dvl binds to proteins such as pkc, atypical pkc (apkc), dvl associated activator of morphogenesis 1 (daam1), dvl-associating protein with a high frequency of leu residues (daple) and partitioning defective 6 (par6), which are important for the regulation of small gtpases such as rho and rac and, consequently, the cytoskeleton and cell polarity58.

FLT3 (Receptor-type tyrosine-protein kinase FLT3) up-regulates the activity of RAC1 (indirect).
  Evidence (PMID 18192505; Mus musculus): Inhibition of FLT3/ITD leads to a small decrease in RAC1 activity

FZD7 (Frizzled-7) up-regulates the activity of RAC1 (indirect).
  Evidence (PMID 23290138): We observed that overexpression of Fzd7 or stimulation with FN resulted in increased levels of active Rac1 in primary myoblasts

PARD6A (Partitioning defective 6 homolog alpha) up-regulates RAC1 (indirect).
  Evidence (PMID 23151663; Homo sapiens): In pcp , dvl binds to proteins such as pkc, atypical pkc (apkc), dvl?associated Activator of morphogenesis 1 (daam1), dvl-associating protein with a high frequency of leu residues (daple) and partitioning defective 6 (par6), which are important for the regulation of small gtpases such as rho and rac and, consequently, the cytoskeleton and cell polarity58.

PI3K (complex: PIK3R1, PIK3CA) up-regulates RAC1 (indirect).
  Evidence (PMID 21779497; Homo sapiens): Pi3k can also activate rac, and this activation is involved in cytoskeleton reorganization.

PIK3CA (Phosphatidylinositol 4,5-bisphosphate 3-kinase catalytic subunit alpha isoform) up-regulates RAC1 (indirect).
  Evidence (PMID 21779497; Homo sapiens): Pi3k can also activate rac, and this activation is involved in cytoskeleton reorganization.

PLCG1 (1-phosphatidylinositol 4,5-bisphosphate phosphodiesterase gamma-1) up-regulates RAC1 (indirect).
  Evidence (PMID 17562871; Homo sapiens): We propose that the association of plcgamma1 with complexes containing git1 and beta-pix is essential for its role in integrin-mediated cell spreading and motility. As a component of this complex, plcgamma1 is also involved in the activation of cdc42 and rac1.

TGFBR1 (TGF-beta receptor type-1) up-regulates the activity of RAC1.
  Evidence (PMID 19726546; Homo sapiens): Thus, TGF-_1 rapidly stimulates activity of both RhoA and Rac1 and this activation requires ALK5/T_RI kinase activity.

TIAM1 (Rho guanine nucleotide exchange factor TIAM1) up-regulates RAC1 (indirect).
  Evidence (PMID 20654717; Homo sapiens, neuron, brain): This smo-tiam1 complex dissociates upon shh-mediated activation of smo, thus allowing tiam1 to activate rac1.

CTNND1 (Catenin delta-1) up-regulates RAC1 by binding.
  Evidence (PMID 22946057; Homo sapiens): We demonstrate that p120-catenin participates in the stimulation of rac1 activity, binding directly to this protein. In addition we show that vav2 also binds to p120-catenin and is required for rac1 activation and for beta-catenin translocation to the nucleus.Vav2 And rac1 association with p120-catenin was modulated by phosphorylation of this protein, which was stimulated upon serine/threonine phosphorylation by ck1 and inhibited by tyrosine phosphorylation by src or fyn

DVL1 (Segment polarity protein dishevelled homolog DVL-1) up-regulates the activity of RAC1 by binding.
  Evidence (PMID 19365405; Homo sapiens): B-catenin-independent wnt signaling can activate rho family gtpases through at least two mechanisms: (1) direct activation of rac1 by dvl;and (2) activation of rhoa via dvl-associated activator of morphogenesis-1 (daam1), possibly through the weak-similarity guaninenucleotide exchange factor (wgef)1.

DVL3 (Segment polarity protein dishevelled homolog DVL-3) up-regulates RAC1 by binding.
  Evidence (PMID 12533515; Homo sapiens): Wnt/fz activation of rac and rho is inhibited by rac-n17 and rho-n19, respectively (figs. _(figs.1d,1d, _d,5c,d;5c,d;habas et al. 2001), and requires different dvl domains wnt signaling induces complex formation between dvl and rac.

GNAI1 (Guanine nucleotide-binding protein G(i) subunit alpha-1) up-regulates the activity of RAC1 by binding.
  Evidence (PMID 11099498; Mus musculus, NIH-3T3 cell): These findings indicate that both G alpha(i) and G beta gamma stimulate Rac and Cdc42 pathways with lysophosphatidic acid-induced cell spreading on fibronectin

MTSS1 (Protein MTSS 1) up-regulates RAC1 by binding.
  Evidence (PMID 16280553; Homo sapiens): Mim-b binds and activates rac via its irsp53/mim domain

RAB7A (Ras-related protein Rab-7a) up-regulates the activity of RAC1 by binding.
  Evidence (PMID 16040606; Rattus norvegicus): Rab7-Rac1 interaction may mediate late endosomal transport between microtubules and microfilaments

RAP1GDS1 (Rap1 GTPase-GDP dissociation stimulator 1) up-regulates RAC1 by binding.
  Evidence (PMID 21242305; Homo sapiens): Smggds has been previously shown to activate a wide variety of small gtpases, including the ras family members rap1a, rap1b, and k-ras, as well as the rho family members cdc42, rac1, rac2, rhoa, and rhob

SDC4 (Syndecan-4) up-regulates the activity of RAC1 by binding.
  Evidence (PMID 23290138; Homo sapiens, satellite cell, skeletal muscle): Rac1 is associated with Sdc4 and is activated by FN binding […] We observed that over-expression of Fzd7, or stimulation with FN resulted in increased levels of active Rac1 in primary myoblasts

TIAM1 (Rho guanine nucleotide exchange factor TIAM1) up-regulates RAC1 by binding.
  Evidence (PMID 12393875; Homo sapiens): Lpa-induced rac activation requires tiam1

PREX2 (Phosphatidylinositol 3,4,5-trisphosphate-dependent Rac exchanger 2 protein) up-regulates the activity of RAC1 by catalytic activity.
  Evidence (PMID 25829446; Homo sapiens, HEK-293 cell): Here, we used cell biology, biochemistry, and genetic approaches to show that PTEN suppresses cell movement by blocking PREX2 GEF–catalyzed activation of the GTPase RAC1. PTEN binds PREX2 and directly inhibits GEF activity.

phosphatidic acid (small molecule) up-regulates RAC1 by chemical activation.
  Evidence (PMID 18480413; Homo sapiens): The c-terminal polybasic motif of rac1 is responsible for direct interaction with pa,

OPHN1 (Oligophrenin-1) up-regulates the activity of RAC1 as a GTPase-activating protein.
  Evidence (PMID 12932438; Homo sapiens, neuron): OPHN-1 colocalized with the actin cytoskeleton in neuronal and glial cells. We have previously shown that OPHN1 stimulates GTPases activity of RhoA, Cdc42, and Rac1 in vitro

ARHGAP17 (Rho GTPase-activating protein 17) up-regulates the activity of RAC1 as a guanine nucleotide exchange factor.
  Evidence (PMID 26507661; Homo sapiens, blood platelet): ARHGAP17 is a Rho GTPase-activating protein of Rac1

ARHGEF10 (Rho guanine nucleotide exchange factor 10) up-regulates the activity of RAC1 as a guanine nucleotide exchange factor.
  Evidence (PMID 32203420; Homo sapiens, HEK-293 cell): We therefore developed a screening-compatible live-cell imaging assay, using FRET-based biosensors for the prototype GTPases RHOA, RAC1 and CDC4215,19,20 (Extended Data Fig. 2 and Supplementary Note 1) We found catalytic activities for 45/75 RhoGEFs and 48/63 RhoGAPs  Our data thus not only reveal extensive promiscuity among regulators, but also that the inactivating RhoGAPs are less selective than the activating RhoGEFs (p-value=0.02)(Supplementary Table 2).

ARHGEF25 (Rho guanine nucleotide exchange factor 25) up-regulates RAC1 as a guanine nucleotide exchange factor.
  Evidence (PMID 16314529; Mus musculus): Exogenous expression of geft promotes myogenesis ofc2c12 cells via activation of rhoa, rac1, and cdc42 and their downstream effector proteins, while a dominant negative mutant of geft inhibits this process.

ARHGEF6 (Rho guanine nucleotide exchange factor 6) up-regulates the activity of RAC1 as a guanine nucleotide exchange factor.
  Evidence (PMID 26507661; Homo sapiens, blood platelet): ARHGEF6 is a Rho guanine nucleotide exchange factor for Rac1 and constitutively bound to GIT1. NO and PGI2 activate PKG and PKA, respectively and both kinases phosphorylate ARHGEF6 on Ser-684 and possibly on Ser-640. Phosphorylation of ARHGEF6 results in the assembly of a GIT1-ARHGEF6–14-3-3 complex. These changes might contribute to PGI2- and NO-mediated Rac1 inhibition.

DOCK1 (Dedicator of cytokinesis protein 1) up-regulates the activity of RAC1 as a guanine nucleotide exchange factor.
  Evidence (PMID 25533347; Mus musculus, N1E-115 cell): We found in this study that AUTS2 is involved in Rac1 activation via P-Rex1 and the Elmo2/Dock180 complex, but not STEF or Tiam1, for the lamellipodia formation in N1E-115 cells. However, the enhancement of neurite elongation in primary neurons by AUTS2 expression is specifically mediated by the Elmo2/Dock180 complex. These results suggested that several Rac-GEFs differentially or cooperatively participate in Rac1 activation to promote neuronal migration and neurite outgrowth.

DOCK10 (Dedicator of cytokinesis protein 10) up-regulates the activity of RAC1 as a guanine nucleotide exchange factor.
  Evidence (PMID 32203420; Homo sapiens, HEK-293 cell): We therefore developed a screening-compatible live-cell imaging assay, using FRET-based biosensors for the prototype GTPases RHOA, RAC1 and CDC4215,19,20 (Extended Data Fig. 2 and Supplementary Note 1) We found catalytic activities for 45/75 RhoGEFs and 48/63 RhoGAPs  Our data thus not only reveal extensive promiscuity among regulators, but also that the inactivating RhoGAPs are less selective than the activating RhoGEFs (p-value=0.02)(Supplementary Table 2).

DOCK3 (Dedicator of cytokinesis protein 3) up-regulates the activity of RAC1 as a guanine nucleotide exchange factor.
  Evidence (PMID 32203420; Homo sapiens, HEK-293 cell): We therefore developed a screening-compatible live-cell imaging assay, using FRET-based biosensors for the prototype GTPases RHOA, RAC1 and CDC4215,19,20 (Extended Data Fig. 2 and Supplementary Note 1) We found catalytic activities for 45/75 RhoGEFs and 48/63 RhoGAPs  Our data thus not only reveal extensive promiscuity among regulators, but also that the inactivating RhoGAPs are less selective than the activating RhoGEFs (p-value=0.02)(Supplementary Table 2).

DOCK4 (Dedicator of cytokinesis protein 4) up-regulates the activity of RAC1 as a guanine nucleotide exchange factor.
  Evidence (PMID 32009906; Mus musculus, Neuro-2a cell): DOCK4 (dedicator for cytokinesis 4), a guanine nucleotide exchange factor (GEF) for the small GTPase Rac1, is one of few genes that are associated with both ASD and dyslexia.

DOCK6 (Dedicator of cytokinesis protein 6) up-regulates the activity of RAC1 as a guanine nucleotide exchange factor.
  Evidence (PMID 23462102): Dock6 is a guanine nucleotide exchange factor (GEF) that activates the Rho family guanosine triphosphatases Rac1 and Cdc42 to regulate the actin cytoskeleton.

DOCK7 (Dedicator of cytokinesis protein 7) up-regulates the activity of RAC1 as a guanine nucleotide exchange factor.
  Evidence (PMID 29187380; Mus musculus, blood platelet): As a GEF, Dock7 exchanges GDP for GTP on Cdc42 and Rac1, causing their activation, followed by activation of downstream effectors, including the dephosphorylation (activation) of cofilin, a key regulator of actin turnover.

ELMO2 (Engulfment and cell motility protein 2) up-regulates the activity of RAC1 as a guanine nucleotide exchange factor.
  Evidence (PMID 25533347; Mus musculus, N1E-115 cell): We found in this study that AUTS2 is involved in Rac1 activation via P-Rex1 and the Elmo2/Dock180 complex, but not STEF or Tiam1, for the lamellipodia formation in N1E-115 cells. However, the enhancement of neurite elongation in primary neurons by AUTS2 expression is specifically mediated by the Elmo2/Dock180 complex. These results suggested that several Rac-GEFs differentially or cooperatively participate in Rac1 activation to promote neuronal migration and neurite outgrowth.

FGD5 (FYVE, RhoGEF and PH domain-containing protein 5) up-regulates the activity of RAC1 as a guanine nucleotide exchange factor.
  Evidence (PMID 32203420; Homo sapiens, HEK-293 cell): We therefore developed a screening-compatible live-cell imaging assay, using FRET-based biosensors for the prototype GTPases RHOA, RAC1 and CDC4215,19,20 (Extended Data Fig. 2 and Supplementary Note 1) We found catalytic activities for 45/75 RhoGEFs and 48/63 RhoGAPs  Our data thus not only reveal extensive promiscuity among regulators, but also that the inactivating RhoGAPs are less selective than the activating RhoGEFs (p-value=0.02)(Supplementary Table 2).

MCF2 (Proto-oncogene DBL) up-regulates the activity of RAC1 as a guanine nucleotide exchange factor.
  Evidence (PMID 32203420; Homo sapiens, HEK-293 cell): We therefore developed a screening-compatible live-cell imaging assay, using FRET-based biosensors for the prototype GTPases RHOA, RAC1 and CDC4215,19,20 (Extended Data Fig. 2 and Supplementary Note 1) We found catalytic activities for 45/75 RhoGEFs and 48/63 RhoGAPs  Our data thus not only reveal extensive promiscuity among regulators, but also that the inactivating RhoGAPs are less selective than the activating RhoGEFs (p-value=0.02)(Supplementary Table 2).

PLEKHG6 (Pleckstrin homology domain-containing family G member 6) up-regulates the activity of RAC1 as a guanine nucleotide exchange factor.
  Evidence (PMID 32203420; Homo sapiens, HEK-293 cell): We therefore developed a screening-compatible live-cell imaging assay, using FRET-based biosensors for the prototype GTPases RHOA, RAC1 and CDC4215,19,20 (Extended Data Fig. 2 and Supplementary Note 1) We found catalytic activities for 45/75 RhoGEFs and 48/63 RhoGAPs  Our data thus not only reveal extensive promiscuity among regulators, but also that the inactivating RhoGAPs are less selective than the activating RhoGEFs (p-value=0.02)(Supplementary Table 2).

PREX1 (Phosphatidylinositol 3,4,5-trisphosphate-dependent Rac exchanger 1 protein) up-regulates the activity of RAC1 as a guanine nucleotide exchange factor.
  Evidence (PMID 32203420; Homo sapiens, HEK-293 cell): We therefore developed a screening-compatible live-cell imaging assay, using FRET-based biosensors for the prototype GTPases RHOA, RAC1 and CDC4215,19,20 (Extended Data Fig. 2 and Supplementary Note 1) We found catalytic activities for 45/75 RhoGEFs and 48/63 RhoGAPs  Our data thus not only reveal extensive promiscuity among regulators, but also that the inactivating RhoGAPs are less selective than the activating RhoGEFs (p-value=0.02)(Supplementary Table 2).

PREX2 (Phosphatidylinositol 3,4,5-trisphosphate-dependent Rac exchanger 2 protein) up-regulates the activity of RAC1 as a guanine nucleotide exchange factor.
  Evidence (PMID 32203420; Homo sapiens, HEK-293 cell): We therefore developed a screening-compatible live-cell imaging assay, using FRET-based biosensors for the prototype GTPases RHOA, RAC1 and CDC4215,19,20 (Extended Data Fig. 2 and Supplementary Note 1) We found catalytic activities for 45/75 RhoGEFs and 48/63 RhoGAPs  Our data thus not only reveal extensive promiscuity among regulators, but also that the inactivating RhoGAPs are less selective than the activating RhoGEFs (p-value=0.02)(Supplementary Table 2).

RASGRF2 (Ras-specific guanine nucleotide-releasing factor 2) up-regulates the activity of RAC1 as a guanine nucleotide exchange factor.
  Evidence (PMID 32203420; Homo sapiens): We therefore developed a screening-compatible live-cell imaging assay, using FRET-based biosensors for the prototype GTPases RHOA, RAC1 and CDC4215,19,20 (Extended Data Fig. 2 and Supplementary Note 1) We found catalytic activities for 45/75 RhoGEFs and 48/63 RhoGAPs  Our data thus not only reveal extensive promiscuity among regulators, but also that the inactivating RhoGAPs are less selective than the activating RhoGEFs (p-value=0.02)(Supplementary Table 2).

TIAM1 (Rho guanine nucleotide exchange factor TIAM1) up-regulates the activity of RAC1 as a guanine nucleotide exchange factor.
  Evidence (PMID 32203420; Homo sapiens, HEK-293 cell): We therefore developed a screening-compatible live-cell imaging assay, using FRET-based biosensors for the prototype GTPases RHOA, RAC1 and CDC4215,19,20 (Extended Data Fig. 2 and Supplementary Note 1) We found catalytic activities for 45/75 RhoGEFs and 48/63 RhoGAPs  Our data thus not only reveal extensive promiscuity among regulators, but also that the inactivating RhoGAPs are less selective than the activating RhoGEFs (p-value=0.02)(Supplementary Table 2).

TIAM2 (Rho guanine nucleotide exchange factor TIAM2) up-regulates the activity of RAC1 as a guanine nucleotide exchange factor.
  Evidence (PMID 32203420; Homo sapiens, HEK-293 cell): We therefore developed a screening-compatible live-cell imaging assay, using FRET-based biosensors for the prototype GTPases RHOA, RAC1 and CDC4215,19,20 (Extended Data Fig. 2 and Supplementary Note 1) We found catalytic activities for 45/75 RhoGEFs and 48/63 RhoGAPs  Our data thus not only reveal extensive promiscuity among regulators, but also that the inactivating RhoGAPs are less selective than the activating RhoGEFs (p-value=0.02)(Supplementary Table 2).

TRIO (Triple functional domain protein) up-regulates the activity of RAC1 as a guanine nucleotide exchange factor.
  Evidence (PMID 32203420; Homo sapiens): We therefore developed a screening-compatible live-cell imaging assay, using FRET-based biosensors for the prototype GTPases RHOA, RAC1 and CDC4215,19,20 (Extended Data Fig. 2 and Supplementary Note 1) We found catalytic activities for 45/75 RhoGEFs and 48/63 RhoGAPs  Our data thus not only reveal extensive promiscuity among regulators, but also that the inactivating RhoGAPs are less selective than the activating RhoGEFs (p-value=0.02)(Supplementary Table 2).

VAV1 (Proto-oncogene vav) up-regulates the activity of RAC1 as a guanine nucleotide exchange factor.
  Evidence (PMID 23525006; Drosophila melanogaster): We identify the GTP exchange factor (GEF) Vav as a key regulator of Rac activity downstream of RTKs in a developmentally regulated cell migration event
  Evidence (PMID 32203420; Homo sapiens, HEK-293 cell): We therefore developed a screening-compatible live-cell imaging assay, using FRET-based biosensors for the prototype GTPases RHOA, RAC1 and CDC4215,19,20 (Extended Data Fig. 2 and Supplementary Note 1) We found catalytic activities for 45/75 RhoGEFs and 48/63 RhoGAPs  Our data thus not only reveal extensive promiscuity among regulators, but also that the inactivating RhoGAPs are less selective than the activating RhoGEFs (p-value=0.02)(Supplementary Table 2).

VAV2 (Guanine nucleotide exchange factor VAV2) up-regulates RAC1 as a guanine nucleotide exchange factor.
  Evidence (PMID 10982832; Homo sapiens): Vav2 activates rac1 / vav2 is an exchange factor for rho family gtpases.

VAV2 (Guanine nucleotide exchange factor VAV2) up-regulates the activity of RAC1 as a guanine nucleotide exchange factor.
  Evidence (PMID 32203420; Homo sapiens): We therefore developed a screening-compatible live-cell imaging assay, using FRET-based biosensors for the prototype GTPases RHOA, RAC1 and CDC4215,19,20 (Extended Data Fig. 2 and Supplementary Note 1) We found catalytic activities for 45/75 RhoGEFs and 48/63 RhoGAPs  Our data thus not only reveal extensive promiscuity among regulators, but also that the inactivating RhoGAPs are less selective than the activating RhoGEFs (p-value=0.02)(Supplementary Table 2).

MVD (Diphosphomevalonate decarboxylase) up-regulates the activity of RAC1 by lipidation.
  Evidence (PMID 25378391; Mus musculus): Akt modulated the pathway by phosphorylating mevalonate diphosphate decarboxylase (MDD) at Ser96. These data suggest that Akt regulates Rac1 activity by directly phosphorylating MDD at Ser96, which augments Rac1 geranylgeranylation.

LRRK1 (Leucine-rich repeat serine/threonine-protein kinase 1) up-regulates the activity of RAC1 by phosphorylation.
  Evidence (PMID 27600824; Homo sapiens): In vitro kinase assays confirmed that recombinant Lrrk1 phosphorylated RAC1-GST protein, and immunoprecipitation showed that the interaction of Lrrk1 with RAC1 occurred within 10 min after RANKL treatment. Lrrk1 phosphorylates and activates RAC1 and Cdc42 small GTPase proteins in osteoclasts.

PTK2 (Focal adhesion kinase 1) up-regulates the activity of RAC1 by phosphorylation.
  Evidence (PMID 22163037; Homo sapiens): Both Src and FAK phosphorylate Rac1 at tyrosine 64. Our investigations of direct interactions between Rac1, Src, and FAK were motivated by our previous insights into FAK augmentation of Rac1 activation during cell spreading, and the Cerione lab 's work on the interactions between Src and Cdc42 , .

SRC (Proto-oncogene tyrosine-protein kinase Src) up-regulates the activity of RAC1 by phosphorylation at Tyr64 (DTAGQEDyDRLRPLS).
  Evidence (PMID 30544910; Homo sapiens): In addition, Rac1 is phosphorylated at Y64 by FAK and Src kinases ( xref ); Y64 phosphorylation targets Rac1 to focal adhesions.

SRC (Proto-oncogene tyrosine-protein kinase Src) up-regulates RAC1 by phosphorylation.
  Evidence (PMID 17991704; Homo sapiens): N attractive hypothesis consistent with our present data is that the gef responsible for rac activation in mce cells may be activated by src family kinase tyrosine phosphorylationour results present a novel mechanism by which the pi3k and src signaling cascades cooperate to activate rac and promote intestinal epithelial cell migration downstream of egfr.

cholesterol (small molecule) up-regulates the quantity of RAC1 by relocalization.
  Evidence (PMID 31827278; Homo sapiens, pancreatic cancer cell): Accumulation of V-ATPase at the plasma membrane is necessary for the cholesterol-dependent plasma-membrane association of RAC1, a prerequisite for the stimulation of membrane ruffling and macropinocytosis. In line with these observations, immunohistochemical staining of V-ATPase in human pancreatic ductal adenocarcinoma (PDAC) specimens revealed prominent staining at the cell periphery in neoplastic lesions, in con- trast to the predominantly cytoplasmic staining observed in adjacent normal tissues (Fig. 2e). Thus, mutant RAS-dependent plasma mem- brane V-ATPase displayed preferential accumulation in membrane ruffles, consistent with patterns observed in invasive breast, melanoma and pancreatic cancer cells

DRAM2 (DNA damage-regulated autophagy modulator protein 2) increases the expression of RAC1 by transcriptional regulation (indirect).
  Evidence (PMID 30755245; Homo sapiens): Here, we show that DRAM2 may act as an oncogenic regulator in non-small cell lung cancer (NSCLC). Furthermore, DRAM2 overexpression increased the expression of proteins RAC1, RHOA, RHOC, ROCK1, and decreased RHOB expression, all of which are cell migration factors.

SRGAP3 (SLIT-ROBO Rho GTPase-activating protein 3) down-regulates RAC1 (indirect).
  Evidence (PMID 12447388; Homo sapiens): Wrp binds directly to wave-1 through its src homology domain 3 and specifically inhibits rac function in vivo.

IQGAP1 (Ras GTPase-activating-like protein IQGAP1) down-regulates the activity of RAC1 by binding.
  Evidence (PMID 15695813): Although the name implies that it functions as a GTPase-activating protein, IQGAP1 actually stabilizes Cdc42 and Rac1 in the active, GTP-bound form (5, 8, 17). Thus, IQGAP1 acts as an "anti-GTPase-activating protein" for Cdc42 and Rac1, with marked effects on the cytoskeleton.

ABR (Active breakpoint cluster region-related protein) down-regulates the activity of RAC1 as a GTPase-activating protein.
  Evidence (PMID 32203420; Homo sapiens, HEK-293 cell): We therefore developed a screening-compatible live-cell imaging assay, using FRET-based biosensors for the prototype GTPases RHOA, RAC1 and CDC4215,19,20 (Extended Data Fig. 2 and Supplementary Note 1) We found catalytic activities for 45/75 RhoGEFs and 48/63 RhoGAPs  Our data thus not only reveal extensive promiscuity among regulators, but also that the inactivating RhoGAPs are less selective than the activating RhoGEFs (p-value=0.02)(Supplementary Table 2).

ARAP1 (Arf-GAP with Rho-GAP domain, ANK repeat and PH domain-containing protein 1) down-regulates the activity of RAC1 as a GTPase-activating protein.
  Evidence (PMID 32203420; Homo sapiens, HEK-293 cell): We therefore developed a screening-compatible live-cell imaging assay, using FRET-based biosensors for the prototype GTPases RHOA, RAC1 and CDC4215,19,20 (Extended Data Fig. 2 and Supplementary Note 1) We found catalytic activities for 45/75 RhoGEFs and 48/63 RhoGAPs  Our data thus not only reveal extensive promiscuity among regulators, but also that the inactivating RhoGAPs are less selective than the activating RhoGEFs (p-value=0.02)(Supplementary Table 2).

ARAP2 (Arf-GAP with Rho-GAP domain, ANK repeat and PH domain-containing protein 2) down-regulates the activity of RAC1 as a GTPase-activating protein.
  Evidence (PMID 32203420; Homo sapiens, HEK-293 cell): We therefore developed a screening-compatible live-cell imaging assay, using FRET-based biosensors for the prototype GTPases RHOA, RAC1 and CDC4215,19,20 (Extended Data Fig. 2 and Supplementary Note 1) We found catalytic activities for 45/75 RhoGEFs and 48/63 RhoGAPs  Our data thus not only reveal extensive promiscuity among regulators, but also that the inactivating RhoGAPs are less selective than the activating RhoGEFs (p-value=0.02)(Supplementary Table 2).

ARAP3 (Arf-GAP with Rho-GAP domain, ANK repeat and PH domain-containing protein 3) down-regulates the activity of RAC1 as a GTPase-activating protein.
  Evidence (PMID 32203420; Homo sapiens, HEK-293 cell): We therefore developed a screening-compatible live-cell imaging assay, using FRET-based biosensors for the prototype GTPases RHOA, RAC1 and CDC4215,19,20 (Extended Data Fig. 2 and Supplementary Note 1) We found catalytic activities for 45/75 RhoGEFs and 48/63 RhoGAPs  Our data thus not only reveal extensive promiscuity among regulators, but also that the inactivating RhoGAPs are less selective than the activating RhoGEFs (p-value=0.02)(Supplementary Table 2).

ARHGAP12 (Rho GTPase-activating protein 12) down-regulates the activity of RAC1 as a GTPase-activating protein.
  Evidence (PMID 32203420; Homo sapiens, HEK-293 cell): We therefore developed a screening-compatible live-cell imaging assay, using FRET-based biosensors for the prototype GTPases RHOA, RAC1 and CDC4215,19,20 (Extended Data Fig. 2 and Supplementary Note 1) We found catalytic activities for 45/75 RhoGEFs and 48/63 RhoGAPs  Our data thus not only reveal extensive promiscuity among regulators, but also that the inactivating RhoGAPs are less selective than the activating RhoGEFs (p-value=0.02)(Supplementary Table 2).

ARHGAP15 (Rho GTPase-activating protein 15) down-regulates the activity of RAC1 as a GTPase-activating protein.
  Evidence (PMID 32203420; Homo sapiens, HEK-293 cell): We therefore developed a screening-compatible live-cell imaging assay, using FRET-based biosensors for the prototype GTPases RHOA, RAC1 and CDC4215,19,20 (Extended Data Fig. 2 and Supplementary Note 1) We found catalytic activities for 45/75 RhoGEFs and 48/63 RhoGAPs  Our data thus not only reveal extensive promiscuity among regulators, but also that the inactivating RhoGAPs are less selective than the activating RhoGEFs (p-value=0.02)(Supplementary Table 2).

ARHGAP20 (Rho GTPase-activating protein 20) down-regulates the activity of RAC1 as a GTPase-activating protein.
  Evidence (PMID 32203420; Homo sapiens, HEK-293 cell): We therefore developed a screening-compatible live-cell imaging assay, using FRET-based biosensors for the prototype GTPases RHOA, RAC1 and CDC4215,19,20 (Extended Data Fig. 2 and Supplementary Note 1) We found catalytic activities for 45/75 RhoGEFs and 48/63 RhoGAPs  Our data thus not only reveal extensive promiscuity among regulators, but also that the inactivating RhoGAPs are less selective than the activating RhoGEFs (p-value=0.02)(Supplementary Table 2).

ARHGAP22 (Rho GTPase-activating protein 22) down-regulates the activity of RAC1 as a GTPase-activating protein.
  Evidence (PMID 32203420; Homo sapiens, HEK-293 cell): We therefore developed a screening-compatible live-cell imaging assay, using FRET-based biosensors for the prototype GTPases RHOA, RAC1 and CDC4215,19,20 (Extended Data Fig. 2 and Supplementary Note 1) We found catalytic activities for 45/75 RhoGEFs and 48/63 RhoGAPs  Our data thus not only reveal extensive promiscuity among regulators, but also that the inactivating RhoGAPs are less selective than the activating RhoGEFs (p-value=0.02)(Supplementary Table 2).

ARHGAP23 (Rho GTPase-activating protein 23) down-regulates the activity of RAC1 as a GTPase-activating protein.
  Evidence (PMID 32203420; Homo sapiens, HEK-293 cell): We therefore developed a screening-compatible live-cell imaging assay, using FRET-based biosensors for the prototype GTPases RHOA, RAC1 and CDC4215,19,20 (Extended Data Fig. 2 and Supplementary Note 1) We found catalytic activities for 45/75 RhoGEFs and 48/63 RhoGAPs  Our data thus not only reveal extensive promiscuity among regulators, but also that the inactivating RhoGAPs are less selective than the activating RhoGEFs (p-value=0.02)(Supplementary Table 2).

ARHGAP27 (Rho GTPase-activating protein 27) down-regulates the activity of RAC1 as a GTPase-activating protein.
  Evidence (PMID 32203420; Homo sapiens, HEK-293 cell): We therefore developed a screening-compatible live-cell imaging assay, using FRET-based biosensors for the prototype GTPases RHOA, RAC1 and CDC4215,19,20 (Extended Data Fig. 2 and Supplementary Note 1) We found catalytic activities for 45/75 RhoGEFs and 48/63 RhoGAPs  Our data thus not only reveal extensive promiscuity among regulators, but also that the inactivating RhoGAPs are less selective than the activating RhoGEFs (p-value=0.02)(Supplementary Table 2).

ARHGAP30 (Rho GTPase-activating protein 30) down-regulates the activity of RAC1 as a GTPase-activating protein.
  Evidence (PMID 32203420; Homo sapiens, HEK-293 cell): We therefore developed a screening-compatible live-cell imaging assay, using FRET-based biosensors for the prototype GTPases RHOA, RAC1 and CDC4215,19,20 (Extended Data Fig. 2 and Supplementary Note 1) We found catalytic activities for 45/75 RhoGEFs and 48/63 RhoGAPs  Our data thus not only reveal extensive promiscuity among regulators, but also that the inactivating RhoGAPs are less selective than the activating RhoGEFs (p-value=0.02)(Supplementary Table 2).

ARHGAP31 (Rho GTPase-activating protein 31) down-regulates the activity of RAC1 as a GTPase-activating protein.
  Evidence (PMID 32203420; Homo sapiens, HEK-293 cell): We therefore developed a screening-compatible live-cell imaging assay, using FRET-based biosensors for the prototype GTPases RHOA, RAC1 and CDC4215,19,20 (Extended Data Fig. 2 and Supplementary Note 1) We found catalytic activities for 45/75 RhoGEFs and 48/63 RhoGAPs  Our data thus not only reveal extensive promiscuity among regulators, but also that the inactivating RhoGAPs are less selective than the activating RhoGEFs (p-value=0.02)(Supplementary Table 2).

ARHGAP33 (Rho GTPase-activating protein 33) down-regulates the activity of RAC1 as a GTPase-activating protein.
  Evidence (PMID 32203420; Homo sapiens, HEK-293 cell): We therefore developed a screening-compatible live-cell imaging assay, using FRET-based biosensors for the prototype GTPases RHOA, RAC1 and CDC4215,19,20 (Extended Data Fig. 2 and Supplementary Note 1) We found catalytic activities for 45/75 RhoGEFs and 48/63 RhoGAPs  Our data thus not only reveal extensive promiscuity among regulators, but also that the inactivating RhoGAPs are less selective than the activating RhoGEFs (p-value=0.02)(Supplementary Table 2).

ARHGAP35 (Rho GTPase-activating protein 35) down-regulates the activity of RAC1 as a GTPase-activating protein.
  Evidence (PMID 32203420; Homo sapiens, HEK-293 cell): We therefore developed a screening-compatible live-cell imaging assay, using FRET-based biosensors for the prototype GTPases RHOA, RAC1 and CDC4215,19,20 (Extended Data Fig. 2 and Supplementary Note 1) We found catalytic activities for 45/75 RhoGEFs and 48/63 RhoGAPs  Our data thus not only reveal extensive promiscuity among regulators, but also that the inactivating RhoGAPs are less selective than the activating RhoGEFs (p-value=0.02)(Supplementary Table 2).

ARHGAP39 (Rho GTPase-activating protein 39) down-regulates the activity of RAC1 as a GTPase-activating protein.
  Evidence (PMID 32203420; Homo sapiens, HEK-293 cell): We therefore developed a screening-compatible live-cell imaging assay, using FRET-based biosensors for the prototype GTPases RHOA, RAC1 and CDC4215,19,20 (Extended Data Fig. 2 and Supplementary Note 1) We found catalytic activities for 45/75 RhoGEFs and 48/63 RhoGAPs  Our data thus not only reveal extensive promiscuity among regulators, but also that the inactivating RhoGAPs are less selective than the activating RhoGEFs (p-value=0.02)(Supplementary Table 2).

ARHGAP4 (Rho GTPase-activating protein 4) down-regulates the activity of RAC1 as a GTPase-activating protein.
  Evidence (PMID 32203420; Homo sapiens, HEK-293 cell): We therefore developed a screening-compatible live-cell imaging assay, using FRET-based biosensors for the prototype GTPases RHOA, RAC1 and CDC4215,19,20 (Extended Data Fig. 2 and Supplementary Note 1) We found catalytic activities for 45/75 RhoGEFs and 48/63 RhoGAPs  Our data thus not only reveal extensive promiscuity among regulators, but also that the inactivating RhoGAPs are less selective than the activating RhoGEFs (p-value=0.02)(Supplementary Table 2).

ARHGAP44 (Rho GTPase-activating protein 44) down-regulates the activity of RAC1 as a GTPase-activating protein.
  Evidence (PMID 32203420; Homo sapiens, HEK-293 cell): We therefore developed a screening-compatible live-cell imaging assay, using FRET-based biosensors for the prototype GTPases RHOA, RAC1 and CDC4215,19,20 (Extended Data Fig. 2 and Supplementary Note 1) We found catalytic activities for 45/75 RhoGEFs and 48/63 RhoGAPs  Our data thus not only reveal extensive promiscuity among regulators, but also that the inactivating RhoGAPs are less selective than the activating RhoGEFs (p-value=0.02)(Supplementary Table 2).

ARHGAP9 (Rho GTPase-activating protein 9) down-regulates the activity of RAC1 as a GTPase-activating protein.
  Evidence (PMID 32203420; Homo sapiens, HEK-293 cell): We therefore developed a screening-compatible live-cell imaging assay, using FRET-based biosensors for the prototype GTPases RHOA, RAC1 and CDC4215,19,20 (Extended Data Fig. 2 and Supplementary Note 1) We found catalytic activities for 45/75 RhoGEFs and 48/63 RhoGAPs  Our data thus not only reveal extensive promiscuity among regulators, but also that the inactivating RhoGAPs are less selective than the activating RhoGEFs (p-value=0.02)(Supplementary Table 2).

BCR (Breakpoint cluster region protein) down-regulates the activity of RAC1 as a GTPase-activating protein.
  Evidence (PMID 32203420; Homo sapiens, HEK-293 cell): We therefore developed a screening-compatible live-cell imaging assay, using FRET-based biosensors for the prototype GTPases RHOA, RAC1 and CDC4215,19,20 (Extended Data Fig. 2 and Supplementary Note 1) We found catalytic activities for 45/75 RhoGEFs and 48/63 RhoGAPs  Our data thus not only reveal extensive promiscuity among regulators, but also that the inactivating RhoGAPs are less selective than the activating RhoGEFs (p-value=0.02)(Supplementary Table 2).

CHN1 (N-chimaerin) down-regulates the activity of RAC1 as a GTPase-activating protein.
  Evidence (PMID 32203420; Homo sapiens): We therefore developed a screening-compatible live-cell imaging assay, using FRET-based biosensors for the prototype GTPases RHOA, RAC1 and CDC4215,19,20 (Extended Data Fig. 2 and Supplementary Note 1) We found catalytic activities for 45/75 RhoGEFs and 48/63 RhoGAPs  Our data thus not only reveal extensive promiscuity among regulators, but also that the inactivating RhoGAPs are less selective than the activating RhoGEFs (p-value=0.02)(Supplementary Table 2).

CHN2 (Beta-chimaerin) down-regulates the activity of RAC1 as a GTPase-activating protein.
  Evidence (PMID 32203420; Homo sapiens, HEK-293 cell): We therefore developed a screening-compatible live-cell imaging assay, using FRET-based biosensors for the prototype GTPases RHOA, RAC1 and CDC4215,19,20 (Extended Data Fig. 2 and Supplementary Note 1) We found catalytic activities for 45/75 RhoGEFs and 48/63 RhoGAPs  Our data thus not only reveal extensive promiscuity among regulators, but also that the inactivating RhoGAPs are less selective than the activating RhoGEFs (p-value=0.02)(Supplementary Table 2).

FAM13A (Protein FAM13A) down-regulates the activity of RAC1 as a GTPase-activating protein.
  Evidence (PMID 32203420; Homo sapiens, HEK-293 cell): We therefore developed a screening-compatible live-cell imaging assay, using FRET-based biosensors for the prototype GTPases RHOA, RAC1 and CDC4215,19,20 (Extended Data Fig. 2 and Supplementary Note 1) We found catalytic activities for 45/75 RhoGEFs and 48/63 RhoGAPs  Our data thus not only reveal extensive promiscuity among regulators, but also that the inactivating RhoGAPs are less selective than the activating RhoGEFs (p-value=0.02)(Supplementary Table 2).

FAM13B (Protein FAM13B) down-regulates the activity of RAC1 as a GTPase-activating protein.
  Evidence (PMID 32203420; Homo sapiens, HEK-293 cell): We therefore developed a screening-compatible live-cell imaging assay, using FRET-based biosensors for the prototype GTPases RHOA, RAC1 and CDC4215,19,20 (Extended Data Fig. 2 and Supplementary Note 1) We found catalytic activities for 45/75 RhoGEFs and 48/63 RhoGAPs  Our data thus not only reveal extensive promiscuity among regulators, but also that the inactivating RhoGAPs are less selective than the activating RhoGEFs (p-value=0.02)(Supplementary Table 2).

GMIP (GEM-interacting protein) down-regulates the activity of RAC1 as a GTPase-activating protein.
  Evidence (PMID 32203420; Homo sapiens, HEK-293 cell): We therefore developed a screening-compatible live-cell imaging assay, using FRET-based biosensors for the prototype GTPases RHOA, RAC1 and CDC4215,19,20 (Extended Data Fig. 2 and Supplementary Note 1) We found catalytic activities for 45/75 RhoGEFs and 48/63 RhoGAPs  Our data thus not only reveal extensive promiscuity among regulators, but also that the inactivating RhoGAPs are less selective than the activating RhoGEFs (p-value=0.02)(Supplementary Table 2).

MYO9B (Unconventional myosin-IXb) down-regulates the activity of RAC1 as a GTPase-activating protein.
  Evidence (PMID 32203420; Homo sapiens, HEK-293 cell): We therefore developed a screening-compatible live-cell imaging assay, using FRET-based biosensors for the prototype GTPases RHOA, RAC1 and CDC4215,19,20 (Extended Data Fig. 2 and Supplementary Note 1) We found catalytic activities for 45/75 RhoGEFs and 48/63 RhoGAPs  Our data thus not only reveal extensive promiscuity among regulators, but also that the inactivating RhoGAPs are less selective than the activating RhoGEFs (p-value=0.02)(Supplementary Table 2).

RACGAP1 (Rac GTPase-activating protein 1) down-regulates the activity of RAC1 as a GTPase-activating protein.
  Evidence (PMID 32203420; Homo sapiens, HEK-293 cell): We therefore developed a screening-compatible live-cell imaging assay, using FRET-based biosensors for the prototype GTPases RHOA, RAC1 and CDC4215,19,20 (Extended Data Fig. 2 and Supplementary Note 1) We found catalytic activities for 45/75 RhoGEFs and 48/63 RhoGAPs  Our data thus not only reveal extensive promiscuity among regulators, but also that the inactivating RhoGAPs are less selective than the activating RhoGEFs (p-value=0.02)(Supplementary Table 2).

RALBP1 (RalA-binding protein 1) down-regulates the activity of RAC1 as a GTPase-activating protein.
  Evidence (PMID 32203420; Homo sapiens, HEK-293 cell): We therefore developed a screening-compatible live-cell imaging assay, using FRET-based biosensors for the prototype GTPases RHOA, RAC1 and CDC4215,19,20 (Extended Data Fig. 2 and Supplementary Note 1) We found catalytic activities for 45/75 RhoGEFs and 48/63 RhoGAPs  Our data thus not only reveal extensive promiscuity among regulators, but also that the inactivating RhoGAPs are less selective than the activating RhoGEFs (p-value=0.02)(Supplementary Table 2).

SH3BP1 (SH3 domain-binding protein 1) down-regulates the activity of RAC1 as a GTPase-activating protein.
  Evidence (PMID 32203420; Homo sapiens, HEK-293 cell): We therefore developed a screening-compatible live-cell imaging assay, using FRET-based biosensors for the prototype GTPases RHOA, RAC1 and CDC4215,19,20 (Extended Data Fig. 2 and Supplementary Note 1) We found catalytic activities for 45/75 RhoGEFs and 48/63 RhoGAPs  Our data thus not only reveal extensive promiscuity among regulators, but also that the inactivating RhoGAPs are less selective than the activating RhoGEFs (p-value=0.02)(Supplementary Table 2).

SRGAP1 (SLIT-ROBO Rho GTPase-activating protein 1) down-regulates the activity of RAC1 as a GTPase-activating protein.
  Evidence (PMID 32203420; Homo sapiens, HEK-293 cell): We therefore developed a screening-compatible live-cell imaging assay, using FRET-based biosensors for the prototype GTPases RHOA, RAC1 and CDC4215,19,20 (Extended Data Fig. 2 and Supplementary Note 1) We found catalytic activities for 45/75 RhoGEFs and 48/63 RhoGAPs  Our data thus not only reveal extensive promiscuity among regulators, but also that the inactivating RhoGAPs are less selective than the activating RhoGEFs (p-value=0.02)(Supplementary Table 2).

SRGAP2 (SLIT-ROBO Rho GTPase-activating protein 2) down-regulates the activity of RAC1 as a GTPase-activating protein.
  Evidence (PMID 32203420; Homo sapiens, HEK-293 cell): We therefore developed a screening-compatible live-cell imaging assay, using FRET-based biosensors for the prototype GTPases RHOA, RAC1 and CDC4215,19,20 (Extended Data Fig. 2 and Supplementary Note 1) We found catalytic activities for 45/75 RhoGEFs and 48/63 RhoGAPs  Our data thus not only reveal extensive promiscuity among regulators, but also that the inactivating RhoGAPs are less selective than the activating RhoGEFs (p-value=0.02)(Supplementary Table 2).

SRGAP3 (SLIT-ROBO Rho GTPase-activating protein 3) down-regulates the activity of RAC1 as a GTPase-activating protein.
  Evidence (PMID 32203420; Homo sapiens): We therefore developed a screening-compatible live-cell imaging assay, using FRET-based biosensors for the prototype GTPases RHOA, RAC1 and CDC4215,19,20 (Extended Data Fig. 2 and Supplementary Note 1) We found catalytic activities for 45/75 RhoGEFs and 48/63 RhoGAPs  Our data thus not only reveal extensive promiscuity among regulators, but also that the inactivating RhoGAPs are less selective than the activating RhoGEFs (p-value=0.02)(Supplementary Table 2).

SYDE2 (Rho GTPase-activating protein SYDE2) down-regulates the activity of RAC1 as a GTPase-activating protein.
  Evidence (PMID 32203420; Homo sapiens, HEK-293 cell): We therefore developed a screening-compatible live-cell imaging assay, using FRET-based biosensors for the prototype GTPases RHOA, RAC1 and CDC4215,19,20 (Extended Data Fig. 2 and Supplementary Note 1) We found catalytic activities for 45/75 RhoGEFs and 48/63 RhoGAPs  Our data thus not only reveal extensive promiscuity among regulators, but also that the inactivating RhoGAPs are less selective than the activating RhoGEFs (p-value=0.02)(Supplementary Table 2).

TAGAP (T-cell activation Rho GTPase-activating protein) down-regulates the activity of RAC1 as a GTPase-activating protein.
  Evidence (PMID 32203420; Homo sapiens, HEK-293 cell): We therefore developed a screening-compatible live-cell imaging assay, using FRET-based biosensors for the prototype GTPases RHOA, RAC1 and CDC4215,19,20 (Extended Data Fig. 2 and Supplementary Note 1) We found catalytic activities for 45/75 RhoGEFs and 48/63 RhoGAPs  Our data thus not only reveal extensive promiscuity among regulators, but also that the inactivating RhoGAPs are less selective than the activating RhoGEFs (p-value=0.02)(Supplementary Table 2).

ARHGDIA (Rho GDP-dissociation inhibitor 1) down-regulates the activity of RAC1 as a guanine nucleotide exchange factor.
  Evidence (PMID 20696765; Rattus norvegicus, glioma cell): Here, we report the expression of plexin-B3 in glioma cells, which upon stimulation by its ligand Sema5A results in significant inhibition of cell migration and invasion. A search for the underlying mechanism revealed direct interaction of plexin-B3 with RhoGDP dissociation inhibitor α (RhoGDIα), a negative regulator of RhoGTPases that blocks guanine nucleotide exchange and sequesters them away from the plasma membrane. direct interaction of RhoGDIα and the cytoplasmic domain of plexin-B3 (plexin-B3CD) was confirmed by GST pulldown assays.RhoGDIα is required for Sema5A-induced Rac1 inactivation and inhibition of cell invasion in C6 glioma.

AKT (protein family: AKT1, AKT2, AKT3) down-regulates the activity of RAC1 by phosphorylation at Ser71 (YDRLRPLsYPQTDVF).
  Evidence (PMID 10617634; Homo sapiens, SK-MEL-2 cell): The results suggest that Akt kinase of the phosphoinositide 3-kinase signal transduction pathway phosphorylates serine 71 of Rac1 as one of its authentic substrates and modulates the Rac1 signal transduction pathway through phosphorylation.

AKT1 (RAC-alpha serine/threonine-protein kinase) down-regulates the activity of RAC1 by phosphorylation at Ser71 (YDRLRPLsYPQTDVF).
  Evidence (PMID 10617634; Homo sapiens, melanoma cell): Akt protein kinase inhibits Rac1-GTP binding through phosphorylation at serine 71 of Rac1

RHOH (Rho-related GTP-binding protein RhoH) down-regulates the activity of RAC1 by relocalization.
  Evidence (PMID 18089848; Mus musculus, bone marrow cell): Therefore, RhoH functions as a Rac1 antagonist by inhibiting Rac1 translocation to the cell plasma membrane in the regulation of cell migration and F-actin assembly of HPCs

HACE1 (E3 ubiquitin-protein ligase HACE1) down-regulates the quantity of RAC1 by ubiquitination at Lys147 (PQGLAMAkEIGAVKY).
  Evidence (PMID 23864022; Homo sapiens): GTP-bound Rac1 is ubiquitylated by Hace1 at lysine (K)-147 (ref. xref ). This indicates that Hace1 binds and targets Rac1 once the latter has been recruited to the complex.

HACE1 (E3 ubiquitin-protein ligase HACE1) destabilizes RAC1 by ubiquitination.
  Evidence (PMID 22036506; Homo sapiens, HEK-293 cell): The CNF1 toxin of pathogenic Escherichia coli addresses Rac1 to ubiquitin-proteasome system (UPS). We report the essential role of the tumor suppressor HACE1, a HECT-domain containing E3 ubiquitin-ligase, in the targeting of Rac1 to UPS. HACE1 binds preferentially GTP-bound Rac1 and catalyzes its polyubiquitylation